Organism: Salmonella typhi

Member: Bacterial microcompartment shell protein PduA, gene pduA (STY2243), UniProt P0A1C8
  Location: Bacterial microcompartment
  Function: One of the major shell proteins of the bacterial microcompartment (BMC) dedicated to 1,2-propanediol (1,2-PD) degradation. At least one of PduA or PduJ is required for BMC assembly. Controls diffusion of 1,2-PD into and propionaldehyde out of the BMC shell. PduA is probably the hub for binding multiple enzymes to the interior of the BMC.
  Function: The 1,2-PD-specific bacterial microcompartment (BMC) concentrates low levels of 1,2-PD catabolic enzymes, concentrates volatile reaction intermediates thus enhancing pathway flux and keeps the level of toxic, mutagenic propionaldehyde low.
  Evidence for the pathway: by similarity
Member: Bacterial microcompartment shell protein PduU, gene pduU (STY2260), UniProt P0A1D2
  Location: Bacterial microcompartment
  Function: A minor shell protein of the bacterial microcompartment (BMC) dedicated to 1,2-propanediol (1,2-PD) degradation. May selectively transport specific metabolites. Not absolutely required to make artificial BMCs (By similarity). Proteins such as this one with circularly permuted BMC domains may play a key role in conferring heterogeneity and flexibility in this BMC (Probable).
  Evidence for the pathway: by similarity

Pathway: 1,2-propanediol degradation (polyol metabolism) in Salmonella typhi.
